# Rv0330c regulon

Organism: Mycobacterium tuberculosis H37Rv
Source: CoryneRegNet 7

Activated targets (1):
- Rv0330c, hypothetical protein: site TGACCGAGTCAGTCA, experimental (Minch et al. 2015), PMID 25581030

Regulator gene: hypothetical protein
